Fructose-1,6-Phosphate (cpd29990) in ModelSEED biochemistry

Formed in:
- ATP + beta-D-Fructose 6-phosphate <=> ADP + Fructose-1,6-Phosphate (rxn33839, EC 2.7.1.11)
Consumed in:
- H2O + Fructose-1,6-Phosphate <=> Phosphate + beta-D-Fructose 6-phosphate (rxn33840, EC 3.1.3.11)
- Fructose-1,6-Phosphate <=> Glycerone-phosphate + Glyceraldehyde3-phosphate (rxn33841, EC 4.1.2.13)